Biological functions of lncRNA in malignant brain tumors
Long Non-Coding RNAs in Malignant Human Brain Tumors: Driving Forces Behind Progression and Therapy. Dakun Pei, et al. Int J Mol Sci. 2025 Jan;26(2). PMC11766336, F1

The biological functions of lncRNA in malignant brain tumors. (A) LncRNAs regulate the expression of target genes by interacting with DNA and forming complexes. (B) They can also affect mRNA stability and gene transcription by binding to mRNA. (C) LncRNAs have the ability to interact with proteins, influencing signaling pathways (such as mTOR, Wnt, MAPK, etc.). Notably, lncRNAs can act as competitive endogenous RNAs (ceRNAs), sequestering miRNAs (acting as “sponges”) to prevent miRNA binding to their target mRNAs, thereby influencing mRNA stability and indirectly regulating signaling pathways. (D) LncRNAs possess “coding” functions, forming micropeptides with potential biological activities
